# Iminoarginine + H2O <=> 5-Guanidino-2-oxopentanoate + Ammonia
KEGG reaction R11017

## Equation
Iminoarginine + H2O <=> 5-Guanidino-2-oxopentanoate + Ammonia

## Compounds
  H2O (C00001, H2O)
  Ammonia (C00014, NH3)
  5-Guanidino-2-oxopentanoate (C03771, C6H11N3O3)
  Iminoarginine (C21026, C6H12N4O2)

## Substrate-product pairs
  5-Guanidino-2-oxopentanoate / Iminoarginine (RC03275)

## Enzymes
  D-arginine dehydrogenase (EC 1.4.99.6)

## Comment
  spontaneous
  the second step of two-step reaction (see R11018, R11016+R11017)

## Cross-references
  RHEA: 43587
